Regulated operon: ywdH
Species: Bacillus subtilis 168
Database: DBTBS 4.1

Genes
Genes Synonyms Direction Genome position Function COG ID
ywdH ipa-58r + 3896290..3897660 COG1012C

Operon evidence: Genome analysis; upstream and downstream genes are on the opposite strand
Reference: Presecan E, et al. (1997)

Promoters

No Data

Terminator

Terminator sequence Absolute position Position from stop codon Free energy [kcal/mol] Downstream of
AAAAAGCGCAGATCACCTGCGCTTTTTACAAATCCTT
     >>>>>>     <<<<<<
3897665..3897681
5..21
-11.6
ywdH
